LCP2
Organism: Homo sapiens
Identifier: Q13094
Protein name: Lymphocyte cytosolic protein 2

Regulation collected from pathway and interaction resources:
- SYK (Tyrosine-protein kinase SYK) activates LCP2 [Cui2007, HPRD, InnateDB, KEGG, PhosphoNetworks, PhosphoPoint, PhosphoSite, RLIMS-P, Reactome, SPIKE, Sparser, Wang, iPTMnet, phosphoELM; PMID 15388330, 10660534, 12817019, 8702662, 8892604, 9047237, 11046020, 17148460, 17353368, 21725281, 22534133, 22786724, 23901140, 28736554, 16189514]
- ZAP70 (Tyrosine-protein kinase ZAP-70) activates LCP2 [Cui2007, HINT, HPRD, HPRD-phos, KEGG, PhosphoNetworks, PhosphoPoint, PhosphoSite, RLIMS-P, SIGNOR, SPIKE, TCRcuration, Wang, iPTMnet, phosphoELM; PMID 12190313, 24584089, 9047237, 10660534, 8702662, 12640123, 12817019, 15388330, 8892604, 23758320, 11323691, 12640133, 15286727, 23109003]
- ITK (Tyrosine-protein kinase ITK/TSK) acts on LCP2 [Cui2007, DOMINO, HINT, HPRD, InnateDB, IntAct, KEGG, NetPath, PhosphoPoint, PhosphoSite, SPIKE, Wang, iPTMnet; PMID 10556826, 10636929, 12190313, 15388330, 17420479, 21725281, 25452106]
- TXK (Tyrosine-protein kinase TXK) activates LCP2 [HINT, HPRD, HPRD-phos, PhosphoPoint, PhosphoSite, SIGNOR, Wang, iPTMnet, phosphoELM; PMID 10660534, 8702662, 9047237, 12640123, 12817019, 15388330, 8892604]
- MAP4K1 (Mitogen-activated protein kinase kinase kinase kinase 1) activates (majority of sources) or inhibits LCP2 [HPRD, PhosphoPoint, PhosphoSite, RLIMS-P, SIGNOR, Sparser, Wang, iPTMnet, phosphoELM; PMID 11487585, 17353368, 21949020, 22105350, 28107427, 33732413]
- LCK (Tyrosine-protein kinase Lck) activates LCP2 [DOMINO, HINT, HPRD, HPRD-phos, Lit-BM-17, PhosphoPoint, PhosphoSite, SIGNOR, SPIKE, Wang, iPTMnet, phosphoELM; PMID 10556826, 21725281, 8702662, 16354835, 10648627]
- PTPN6 (Tyrosine-protein phosphatase non-receptor type 6) inhibits LCP2 [BioGRID, Cui2007, HINT, HPRD, KEGG, SPIKE, Wang; PMID 9765283, 8760799, 15588985, 15668918, 16189514]
- GAB2 (GRB2-associated-binding protein 2) inhibits LCP2 [TCRcuration; PMID 11323691, 12640133, 15286727, 23109003]
- GRAP2 acts on LCP2 [TCRcuration; PMID 11323691, 12640133, 15286727, 23109003]
- HCK (Tyrosine-protein kinase HCK) acts on LCP2 [HPRD, NetworKIN, PhosphoPoint, SPIKE; PMID 12029088, 17570479, 17145710]
- FYN (Tyrosine-protein kinase Fyn) activates (majority of sources) or inhibits LCP2 [HPRD, PhosphoPoint, SIGNOR, SPIKE, Wang; PMID 9047237, 10648627]
- LYN (Tyrosine-protein kinase Lyn) acts on LCP2 [HPRD, NetworKIN, PhosphoPoint; PMID 10026222, 17570479]
- CD247 (T-cell surface glycoprotein CD3 zeta chain) inhibits LCP2 [Sparser, Wang; PMID 28736554]
- Signalling regulators without a cited paper, each inhibits LCP2: AMBP, HRC, IVNS1ABP [KEGG]; CD3D, CD3E [Wang]; PTPN11 [KEGG, Wang]
- Signalling regulators without a cited paper, each activates LCP2: B2M, CD8A, CD8B, FCER1A, FCER1G, HLA-A, MS4A2 [Wang]; HCST [Cui2007, Wang]; SULT2A1 [KEGG]
- RUNX1 (Runt-related transcription factor 1) induces transcription of LCP2 [ARACNe-GTEx, DoRothEA-A, HOCOMOCO, PAZAR, ReMap, DoRothEA confidence A; PMID 20019798]
- Phosphorylation at Tyr113 by ZAP70 [HPRD, KEA, PhosphoNetworks, PhosphoSite, RLIMS-P, SIGNOR, phosphoELM; PMID 10660534, 8702662, 9047237, 12817019, 15388330, 8892604, 23758320]; SYK [HPRD, KEA, PhosphoNetworks, PhosphoSite, RLIMS-P, Reactome, Sparser, phosphoELM; PMID 10660534, 12817019, 15388330, 8702662, 8892604, 9047237, 28736554]; TXK [HPRD, KEA, PhosphoSite, SIGNOR, phosphoELM; PMID 10660534, 8702662, 9047237, 12817019, 15388330, 8892604]; LCK [HPRD, PhosphoSite, phosphoELM; PMID 8702662]
- Phosphorylation at Tyr128 by ZAP70 [HPRD, KEA, PhosphoNetworks, PhosphoSite, RLIMS-P, SIGNOR, phosphoELM; PMID 10660534, 8702662, 9047237, 12817019, 15388330, 8892604, 23758320]; SYK [HPRD, KEA, PhosphoNetworks, PhosphoSite, Reactome, Sparser, phosphoELM; PMID 10660534, 12817019, 15388330, 8702662, 8892604, 9047237, 28736554]; TXK [HPRD, KEA, PhosphoSite, SIGNOR, phosphoELM; PMID 10660534, 8702662, 9047237, 12817019, 15388330, 8892604]; LCK [HPRD, PhosphoSite, phosphoELM; PMID 8702662]
- Phosphorylation at Tyr145 by ZAP70 [HPRD, KEA, PhosphoNetworks, PhosphoSite, SIGNOR, phosphoELM; PMID 8702662, 12640123, 8892604, 12817019]; TXK [HPRD, KEA, PhosphoSite, SIGNOR, phosphoELM; PMID 12640123, 8702662, 8892604, 10660534]; LCK [HPRD, PhosphoSite, phosphoELM]
- Phosphorylation at Tyr173 by ITK [PhosphoSite]
- Phosphorylation at Ser376 by MAP4K1 [KEA, PhosphoSite, RLIMS-P, SIGNOR, Sparser, phosphoELM; PMID 17353368, 21949020, 22105350, 28107427, 33732413]
- Phosphorylation at Tyr423 by LCK [HPRD, KEA, PhosphoSite, SIGNOR; PMID 8702662]; ZAP70 [SIGNOR; PMID 8702662]
- Phosphorylation at Tyr426 by LCK [HPRD, KEA, SIGNOR; PMID 8702662]; ZAP70 [PhosphoNetworks, SIGNOR; PMID 8702662]
- Binding partners, no direction known: CBL [HINT, HPRD, SPIKE, Wang; PMID 10204582, 9716598]; CD22 [HPRD, NetPath, SPIKE, Wang; PMID 15668918]; EGFR [HINT, IntAct, Lit-BM-17; PMID 24658140, 25402006, 31980649]; FXR2 [HuRI, IntAct; PMID 25416956, 31515488, 32296183]; FYB1 [DOMINO, HINT, HPRD, InnateDB, IntAct, Lit-BM-17, NetPath, SPIKE, Wang; PMID 9207119, 10570256, 10671560, 19812192, 20534575, 22074159, 10497204, 9115214, 25814554, 10747096]; GRAP2 [BioGRID, Cui2007, DOMINO, ELM, HINT, HPRD, HuRI, IntAct, KEGG, Lit-BM-17, NetPath, SPIKE, Wang; PMID 12773374, 17235283, 17010654, 11314042, 12176364, 12620234, 20159979, 20736164, 10021361, 10820259, 15929943, 20534575, 29997244, 31467278, 37398436, 10224278, 16189514, 21516116, 25416956, 27107012, 32296183, 32814053, 12496419]; LAT [HPRD, NetPath, SPIKE, Wang; PMID 9489702, 10224278, 10811803, 16189514]; NCK1 [BioGRID, Cui2007, HINT, HPRD, InnateDB, IntAct, KEGG, Lit-BM-17, NetPath, SPIKE, Wang; PMID 10229072, 15388330, 15929943, 20562827, 21725281, 31467278, 9846482, 22267732, 10747096, 15668918, 16189514]; NCK2 [HINT, HuRI, IntAct, Wang; PMID 26871637, 25416956, 32296183]; PIK3R1 [HINT, InnateDB, Lit-BM-17, Wang; PMID 15388330, 15929943]; SHB [HPRD, NetPath, SPIKE, Wang; PMID 12084069]; SHC1 [HPRD, SPIKE; PMID 9716598, 16189514]; STAM [DOMINO, ELM, SPIKE; PMID 17235283, 11314042, 12176364, 12620234, 12773374, 20159979, 20736164]; STAM2 [DOMINO, ELM, HINT, HuRI, IntAct, SPIKE; PMID 17235283, 11314042, 12176364, 12620234, 12773374, 20159979, 20736164, 25416956, 32296183]; VAV1 [BioGRID, Cui2007, HINT, HPRD, InnateDB, IntAct, NetPath, SPIKE, Wang; PMID 8703037, 10347175, 11331248, 15388330, 21725281, 8673706, 9047237, 9846482, 9341187, 16189514]; VAV2 [SPIKE, Wang; PMID 11262396]; YWHAZ [HINT, NetPath, SPIKE; PMID 17353368]

Intercellular roles and location: intracellular
SIGNOR pathways: Mitochondrial dynamics in T cell exhaustion; T cell activation
NetPath pathways: B cell receptor (BCR); T Cell Receptor (TCR)
SignaLink pathways: Receptor tyrosine kinase; T-cell receptor